Pathway figure: Positive and negative regulation of the receptor-proximal signaling events in the IMD pathway
Paper: The Drosophila IMD pathway in the activation of the humoral immune response. Anni Kleino, et al. Dev Comp Immunol. ;42(1):10.1016/j.dci.2013.05.014. PMC3808521, F2
Automatic matches of the figure's words to Drosophila melanogaster gene names (unchecked): PGRP-LB, imd, Dredd, pirk, PGRP-LE, PGRP-LF

Caption: Positive and negative regulation of the receptor-proximal signaling events in the IMD pathway. (A) Activation of the IMD pathway signaling by polymeric and monomeric DAP-PGN through recognition by PGRP-LC on the plasma membrane, or PGRP-LE in the cytoplasm. TCT likely multimerizes intracellular PGRP-LE, dimerizes cell surface PGRP-LCx and –LCa, while polymeric DAP-type peptidoglycan is thought to cluster PGRP-LCx. Ligand binding is believed to lead to the recruitment of IMD, dFADD, and the caspase-8 homolog DREDD to the signaling complex. (B) Negative regulation of receptor activation. Active amidases PGRP-LB and PGRP-SC digest polymeric PGN to small subunits that do not activate PGRP-LC. PGRP-LF binds PGRP-LC and blocks signaling by competitive inhibition. PIRK binds both IMD and the RHIM-like motif found in PGRP-LC and PGRP-LE, which suppresses the receptor-IMD interaction and downstream signaling events.
